A KEGG ortholog group

## Pathways
Cell cycle (map04110)

## Diseases
Cornelia de Lange syndrome (H00631)

## Functional classification
KEGG Orthology (KO) > Brite Hierarchies > Protein families: genetic information processing > Chromosome and associated proteins
Chromosome and associated proteins > Eukaryotic type > Sister chromatid cohesion proteins > Adherin complex

The ortholog described above: MAternally affected uncoordination
KEGG ortholog K11266
Symbol: MAU2

## Genes in model organisms
Homo sapiens (human): MAU2
Mus musculus (house mouse): Mau2
Drosophila melanogaster (fruit fly): Mau2
Caenorhabditis elegans (nematode): mau-2
Arabidopsis thaliana (thale cress): AT5G51340
Rattus norvegicus (rat): Mau2
Danio rerio (zebrafish): mau2
Oryza sativa japonica (Japanese rice): 4335536

## References
Watrin E et al. Human Scc4 is required for cohesin binding to chromatin, sister-chromatid cohesion, and mitotic progression. Curr Biol 16:863-74 (2006) doi:10.1016/j.cub.2006.03.049
